Rtkn (MGI:MGI:107371)
GO-CAM causal activity model. Organism: Mus musculus.

Annotated activities:
- Rtkn has small GTPase binding [direct assay: PMID 15996550]